Reaction: N(2)-succinyl-L-ornithine (MNXM1152) + carbamoyl phosphate (MNXM138) = H(+) (MNXM1) + N(2)-succinyl-L-citrulline (MNXM4679) + phosphate (MNXM9)
Mass and charge balanced.
Compounds:
- N(2)-succinyl-L-ornithine (MNXM1152; chebi:58514), C9H15N2O5, charge -1, SMILES [NH3+]CCC[C@H](NC(=O)CCC(=O)[O-])C(=O)[O-]
- carbamoyl phosphate (MNXM138; chebi:58228), CH2NO5P, charge -2, SMILES [H]N([H])C(=O)OP(=O)([O-])[O-]
- H(+) (MNXM1; mnx:PROTON), H, charge 1, SMILES [H+]
- N(2)-succinyl-L-citrulline (MNXM4679; chebi:58862), C10H15N3O6, charge -2, SMILES NC(=O)NCCC[C@H](NC(=O)CCC(=O)[O-])C(=O)[O-]
- phosphate (MNXM9; chebi:43474), HO4P, charge -2, SMILES [H]OP(=O)([O-])[O-]

The same reaction in each source database:
- KEGG: Carbamoyl phosphate + N2-Succinyl-L-ornithine <=> Orthophosphate + N-Succinyl-L-citrulline
- MetaCyc: carbamoyl phosphate + N2-succinyl-L-ornithine = H+ + phosphate + N-succinyl-L-citrulline
- Rhea: N(2)-succinyl-L-ornithine + carbamoyl phosphate = N(2)-succinyl-L-citrulline + phosphate + H(+)
- ModelSEED: Carbamoylphosphate + N2-Succinyl-L-ornithine = Phosphate + H+ + N-Succinyl-L-citrulline

Names: carbamoyl-phosphate:N2-succinyl-L-ornithine carbamoyltransferase; N-succinyl-L-ornithine transcarbamylase; N-succinylornithine carbamoyltransferase; R08937; SOTCase; carbamoyl phosphate:N2-succinyl-L-ornithine carbamoyltransferase; succinylornithine transcarbamylase
EC numbers: 2.1.3.11 (N-succinylornithine carbamoyltransferase)
Source identifiers: KEGG R08937, MetaCyc RXN-9778, Rhea 25884, ModelSEED rxn14372
MetaNetX MNXR112428
